Epcam
Organism: Mus musculus
Protein name: Epithelial cell adhesion molecule

Ligands in cell-cell communication lists:
- Epcam (Epithelial cell adhesion molecule): listed by Baccin 2020; membrane ligand; curators' verdict: correct; PMID 25163760